L-galactonate dehydratase
KEGG ortholog K18102
Symbol: GAAB, LGD1
EC: 4.2.1.146

[Reactions catalysed]
* L-Galactonate <=> 2-Dehydro-3-deoxy-L-galactonate + H2O (R10532)

[Pathways]
* Pentose and glucuronate interconversions (map00040)
* Metabolic pathways (map01100)
* Microbial metabolism in diverse environments (map01120)

[Modules]
* Galacturonate degradation, fungi, galacturonate => glycerol (M00630)

[Functional classification]
* Enzymes > 4. Lyases > 4.2  Carbon-oxygen lyases > 4.2.1  Hydro-lyases > 4.2.1.146  L-galactonate dehydratase

[Cross-references]
* COG: COG4948

[References]
* Martens-Uzunova ES and Schaap PJ. An evolutionary conserved d-galacturonic acid metabolic pathway operates across filamentous fungi capable of pectin degradation. Fungal Genet Biol 45:1449-57 (2008) doi:10.1016/j.fgb.2008.08.002
* Kuorelahti S et al. L-galactonate dehydratase is part of the fungal path for D-galacturonic acid catabolism. Mol Microbiol 61:1060-8 (2006) doi:10.1111/j.1365-2958.2006.05294.x
